SYNE1 (Homo sapiens): relations recorded in Comparative Toxicogenomics Database
Pathway Commons computed the links between genes from records about chemicals. Many just mean that two genes share a chemical or a treatment in the cited papers.

SYNE1 has its expression controlled by INS [PMID 28628672]; NOG [PMID 27188386].
SYNE1 has its state changed by AQP7 [PMID 11972053, 32406909]; AQP9 [PMID 11972053, 19341753, 32406909]; AS3MT [PMID 28537708, 32406909]; CTSL [PMID 23968587, 32406909]; GSTO1 [PMID 16930657, 32406909]; PNP [PMID 12928150, 19248796, 32406909]; SLCO1B1 [PMID 16479312, 32406909].
SYNE1 is affected by 17beta-estradiol [PMID 20660070, 31614463]; 2,2',4,4'-Tetrabromodiphenyl ether [PMID 19095052]; 3-Nitrobenzanthrone [PMID 34036453]; 3-isobutyl-1-methyl-7H-xanthine [PMID 28628672]; 4,4'-sulfonyldiphenol [PMID 28628672, 31601247]; 8-Br-cAMP [PMID 22079614]; Aflatoxin B2 alpha [PMID 30157460]; Arsenic [PMID 25304211]; CGP 52608 [PMID 28238834]; Copper [PMID 20971185]; FR900359 [PMID 37730182]; N(alpha)-methyl-L-tryptophan [PMID 31054353]; Resveratrol [PMID 25888808]; Zinc deficiency [PMID 18356318]; acrylamide [PMID 32763439]; aflatoxin B1 [PMID 27153756]; all-trans-retinoic acid [PMID 23724009]; arsenite(3-) [PMID 32406909]; benzo[a]pyrene [PMID 27901495, 30157460]; benzo[e]pyrene [PMID 30157460]; bisphenol A [PMID 22576693, 31601247, 32145629]; cadmium atom [PMID 35301059]; caffeine [PMID 35688186]; cisplatin [PMID 27392435]; coumarin [PMID 35688186].
SYNE1 is affected by crocidolite asbestos [PMID 18687144]; cyclosporin A [PMID 20106945, 25562108]; dexamethasone [PMID 25047013, 28628672]; dorsomorphin [PMID 27188386]; ethyl methanesulfonate [PMID 23649840]; fulvestrant [PMID 31601247]; indometacin [PMID 28628672]; ivermectin [PMID 32959892]; lead(0) [PMID 19921347]; mercury dibromide [PMID 26272509, 27188386]; methapyrilene [PMID 30157460]; methyl methanesulfonate [PMID 23649840]; methylarsonous acid [PMID 23876855]; methylisothiazolinone [PMID 31629900]; methylmercury chloride [PMID 28001369]; microcystin-LR [PMID 29518473]; nickel atom [PMID 24768652, 25583101]; p-chloromercuribenzoic acid [PMID 26272509, 27188386]; panobinostat [PMID 26272509, 27188386]; paracetamol [PMID 21420995, 26690555, 33387578]; phenylmercury acetate [PMID 26272509, 27188386]; progesterone [PMID 20660070]; silicon dioxide [PMID 25895662]; sodium arsenite [PMID 34032870]; trichostatin A [PMID 24935251, 26272509, 27188386].
SYNE1 is affected by valproic acid [PMID 23179753, 24383497, 24935251, 26272509, 27188386].
SYNE1 is in a complex with G3BP1; RORA.